Source: MetaCyc pathway diagram

Processes:
1. D-glucopyranose 6-phosphate => Ins(3)P
   catalysed by: 1L-inositol 1-phosphate synthase (inhibited by 2-deoxyglucose 6-phosphate, NADH); Rv0046c; inositol-3-phosphate synthase; myo-inositol-3-monophosphate synthase; inositol-1-phosphate synthase (needs or is activated by Zn2+, Mn2+)
2. Ins(3)P + a CDP-diacylglycerol => H+ + CMP + a 1-phosphatidyl-1D-myo-inositol 3-phosphate
   catalysed by: Rv2612c [plasma membrane]
3. a 1-phosphatidyl-1D-myo-inositol 3-phosphate + H2O => a 1-phosphatidyl-1D-myo-inositol + phosphate
   catalysed by: YKL212W [endoplasmic reticulum membrane]; myotubularin-related protein 3 (needs or is activated by a 1-phosphatidyl-1D-myo-inositol 5-phosphate); PTEN; MTMR14; phosphatidylinositide phosphatase SAC1 [endoplasmic reticulum membrane]; 1-phosphatidyl-1D-myo-inositol 3-phosphate phosphatase

This is the pathway phosphatidylinositol biosynthesis I (bacteria)

Identifier: PWY-6580
